Caspofungin
organism not stated, Comparative Toxicogenomics Database, MeSH D000077336

Effects on cell and tissue processes:
- Caspofungin results in increased positive regulation of histamine secretion by mast cell (PMID 18466103)
